7 reactions in ModelSEED biochemistry, ordered through shared intermediates.

1. rxn00830 | Isopentenyl-diphosphate delta3-delta2-isomerase | Isopentenyldiphosphate <=> DMAPP | EC 5.3.3.2; dG'0 -1.2 +/- 0.0 kcal/mol (openTECR)
2. rxn01213 | GPPSYN-RXN | Isopentenyldiphosphate + DMAPP => PPi + Geranyldiphosphate | EC 2.5.1.1
3. rxn01466 | Geranyl-diphosphate:isopentenyl-diphosphate geranyltrans-transferase | Isopentenyldiphosphate + Geranyldiphosphate => PPi + Farnesyldiphosphate | EC 2.5.1.10
4. rxn09345 | Undecaprenyl diphosphate synthase | 8 Isopentenyldiphosphate + Farnesyldiphosphate => 8 PPi + Bactoprenyl diphosphate | EC 2.5.1.31
5. rxn03901 | undecaprenyl-diphosphate phosphohydrolase | H2O + Bactoprenyl diphosphate => Phosphate + H+ + Undecaprenylphosphate | EC 3.6.1.27
6. rxn04308 | (2E,6E)-farnesyl-diphosphate:isopentenyl-diphosphate cistransferase (adding 8 isopentenyl units) | 7 Isopentenyldiphosphate + trans,trans,cis-Geranylgeranyl diphosphate => 7 PPi + Bactoprenyl diphosphate | EC 2.5.1.31
7. rxn27419 | C55-isoprenyl pyrophosphatase | H2O + Bactoprenyl diphosphate => Phosphate + H+ + di-trans,poly-cis-Undecaprenyl phosphate | EC 3.6.1.27; dG'0 -6.7 +/- 1.5 kcal/mol (dGPredictor)

The MetaCyc pathway above is polyisoprenoid biosynthesis (E. coli).
Classes: Polyprenyl Biosynthesis; Cofactor, Prosthetic Group, Electron Carrier, and Vitamin Biosynthesis
Contains: di-trans,poly-cis-undecaprenyl phosphate biosynthesis; geranyl diphosphate biosynthesis; trans, trans-farnesyl diphosphate biosynthesis